EMILIN1: pathway-derived functional interactions
Reactome functional interaction network. Organism: Homo sapiens.

- EMILIN1 is acted on by [expression control] EP300.